Pathway figure: Activation of endoplasmic reticulum stress and the extrinsic apoptotic pathway in human lung cancer cells by the new synthetic flavonoid, LZ-205
Paper: Activation of endoplasmic reticulum stress and the extrinsic apoptotic pathway in human lung cancer cells by the new synthetic flavonoid, LZ-205. Yi Zhang, et al. Oncotarget. 2016 Dec 27;7(52):87257-87270. PMC5349986, F7
Candidate Homo sapiens genes, from OCR of the figure and alias matching: FAS, ATF4, NLRP1, AIFM1, DDIT3, XBP1, FASLG, EIF2AK3

Caption: LZ-205 induces apoptosis through multiple apoptotic pathways, including extrinsic apoptotic pathway and ROS-mediated-ER stress-dependent pathway.
